Organism: Homo sapiens
Type: enzyme
Location: Membrane; Multi-pass membrane protein (Potential)
General function: Involved in catalytic activity
Domains: PAP2 (PF01569)

Reactions
A 1,2-diacylglycerol 3-phosphate + Water = a 1,2-diacyl-sn-glycerol + Phosphate (experimental data)

Associated metabolites
Phosphate; Water

Gene Ontology
Biological process: metabolic process
Cellular component: integral to membrane
Component: cell part; membrane
Function: catalytic activity
Molecular function: phosphatidate phosphatase activity

References
PMID 14702039, PMID 15489334, PMID 11230166, PMID 12730698

Protein: Lipid phosphate phosphatase-related protein type 3 (gene LPPR3, UniProt Q6T4P5, HMDBP08918, locus 19p13.3); also called PAP-2-like protein 2, PRG-2, Plasticity-related gene 2 protein